RHEA:34527: phenylalanine aminomutase (D-beta-phenylalanine forming)

Enzyme classification: EC 5.4.3.11, phenylalanine aminomutase (D-beta-phenylalanine forming)
Equation: L-phenylalanine = (S)-3-amino-3-phenylpropanoate
Participants:
- L-phenylalanine [L-phenylalanine zwitterion]: CHEBI:58095; formula C9H11NO2, charge 0; SMILES [NH3+][C@@H](Cc1ccccc1)C(=O)[O-]
- (S)-3-amino-3-phenylpropanoate [(S)-3-ammonio-3-phenylpropanoate]: CHEBI:68506; formula C9H11NO2, charge 0; SMILES [NH3+][C@@H](CC(=O)[O-])c1ccccc1
Reaction SMILES (left to right): [NH3+][C@@H](CC1=CC=CC=C1)C(=O)[O-]>>[NH3+][C@@H](CC(=O)[O-])C1=CC=CC=C1
Status: approved, chemically balanced.
Cross-references: MetaCyc RXN-13649; KEGG R10287

Literature: PMID:21561099, PMID:18652473
